Level of organisation: Tissue
Organ: epithelium of vagina
Component: process cornification (GO:0070268), object epithelium of vagina (UBERON:0001344), action occurrence
Upstream events: Increased plasma estradiol to progesterone ratio (estrogen dominance/unopposed estrogen); Plasma estradiol, increased
Taxa (evidence): mammals
Life stages: Adult, reproductively mature
Sex: Female

Name: Persistent vaginal cornification
Key event 2306, AOP-Wiki

Part of:
- Decreased, GnRH pulsatility/release leading to estradiol availability, increased via impaired ovulation (AOP 566, as adverse outcome)
- Activation, estrogen receptor alpha leads to persistent vaginal cornification via increased kisspeptin release (AOP 623, as adverse outcome)

How it works:
Vaginal cornification refers to the thickening (increased cell layers) and process where vaginal epithelial cells harden by addition of keratin during estrus.
Biological state
The rodent cycle is subdivided in four subsequent phases, proestrous, estrous, metestrous (or diestrous 1) and diestrous (or dioestrous 2). It is characterized by hormonal variation and consequent behavioural, morphological and physiological changes to the reproductive tract (ovary, uterus and vagina), describing these four phases. Proestrous is the period during which pre-ovulatory development of the follicles takes place in the ovary. Estrous is the brief interval during which the female accepts the male and during which ovulation occurs. Next is metoestrous, the early luteal phase, followed by diestrous. The duration of the estrous cycle of rodent strains most commonly used in toxicology studies is typically 4 to 5 days (Goldman, 2007). For each phase of the cycle, the ovary, uterus and vagina have typical morphologic characteristics (Dixon, 2014).
Biological role in physiology
The keratinization of vaginal epithelial cells (vaginal cornification) that typically characterizes the day of estrous in the cycling rodents, is a consequence of the rising level of estradiol that peaks around midday on proestrous (Goldman, 2007).
Repeated failure of ovulation over successive days produces irregular cycles characterized by a persistent vaginal cornification (PVC). This state is called persistent estrous or constant estrous. Females in persistent estrous exhibit constant sexual receptivity (Westwood, 2008). The term persistent estrous (PE) in adult rats denotes failure of at least two consecutive estrous cycles as documented by cornified vaginal smears for 10 or more days (Singh, 2005).
Exposure to estrogenic compounds has commonly been reported to result in a persistent vaginal cornification (Goldman, 2007). As such, persistent vaginal cornification represents a good marker of prolonged E2 bioavailability in the uterus in regulatory studies.
It is noteworthy that persistent estrous is not equivalent to the true estrous phase. Indeed, at ovary level, estrous stage is characterized by the presence of new basophilic corpora lutea (CP) formed after the current ovulation and an absence of healthy (non-atretic) tertiary follicles. On the other end, a state of persistent estrous is characterized by ovaries with absence of basophilic corpora lutea, increased number of antral follicles and follicular cysts. Persistent estrous is comparable with the anovulatory cycles in women (Horvath 2004; Finch, 2014).

How it is measured or detected:
Regular cyclicity is one of the key parameters in assessment of female reproductive function in rodents. Parameters assessed for cyclicity:
- Number of cycling females
- Number of females with regular cycles
- Number of cycles
- Estrous cycle length
- Percentage of time spent in the various estrous cycle stages. Abnormal cycles were defined as one or more estrous cycles in the 21-day period with prolonged estrous (≥3 days) or prolonged diestrous (≥4 days) within a given cycle (Goldman, 2007).
Visual assessment
Visual observation of the vagina is the fastest method. It requires no special equipment and is best used when only proestrous or estrous stages need to be identified. It is non-invasive but the findings from this technique are observer-dependent. In the proestrous phase, the vaginal opening appears full, swollen and moist (Ajayi, 2020). The vaginal opening of mice in proestrous is characterized by swollen, moist, pink tissue. The opening is wide and there are often wrinkles or striations along the dorsal and ventral edges. As the mouse enters estrous, the vaginal opening becomes less pink, less moist, and less swollen (Byers, 2012).
Vaginal smear
Estrous cycle can be monitored in the rat and mouse by observing the changes in the vaginal smear cytology. It seems to be the most common technique used to determine the phases of the estrous cycle. It is non-invasive and relatively inexpensive (Goldman, 2007; Byer, 2012; Ajayi, 2020) and OECD guidelines (www.oecd.org).
The estrous phase shows abundant non-nucleate cornified epithelial cells. The cytoplasm is granular, and the cells are irregular in shape. Persistent estrous is characterized by cornified vaginal smears for 10 or more days.
Monitoring of estrous cyclicity is included in OECD test guidelines (TG 421: Reproduction/Developmental Toxicity Screening Test, 2016; TG 422 Combined Repeated Dose Toxicity Study with the Reproduction/Developmental Toxicity Screening Test, 2016; TG 416: Two-Generation Reproduction Toxicity, 2001; TG 443: Extended One-Generation Reproductive Toxicity Study, 2018; and in USA EPA OCSPP 890.1450. Pubertal Development and Thyroid Function in Intact Juvenile/Peripubertal Female Rats Assay, 2011.
Histological examination of the reproductive organs
This technique is invasive and does not allow individual estrous cyclicity assessment. The minimal requirement for estrous staging evaluation by histology is the complete longitudinal sections of the vagina and cervix, transverse sections of the mid-portion of both uterine horns, and middle sections of both ovaries (Goldman 2007; Byers, 2012). Persistent estrous is characterized in ovary by the presence of numbers of ovarian follicular cysts (due to pre-ovulatory follicles losing the capacity to ovulate) absence of basophilic corpora lutea and decreased corpora lutea while uterine epithelium becomes tall columnar and vagina may show cornification (Westwood, 2008, Dixon, 2014, Shirai 2017, see also Fig. 16).
In OECD TG 443: For adult P and F1 females, a vaginal smear is examined on the day of necropsy to determine the stage of the estrous cycle and allow correlation with histopathology in reproductive organs. Vaginal smear at necropsy is also required in OECD TG 408, OECD TG 421, OECD TG 422 while it is optional in OECD TG 407.
Other methods
Vaginal wall impedance and urine biochemistry are alternative methods. However, no standard values are available for commonly used laboratory animals (Ajayi, 2020).

Taxonomic applicability:
The majority of the information comes from in vivo studies with rodents.
Regulatory Significance of the KE
While an evaluation of the estrous cycle in laboratory rodents can be a useful measure of the integrity of the hypothalamic-pituitary-ovarian reproductive axis, it can also serve as a way of ensuring that animals exhibiting abnormal cycling patterns are excluded from a study prior to exposure to a test compound. When incorporated as an adjunct to other endpoint measures, a determination of a female's cycling status can contribute important information about the nature of a toxicant insult to the reproductive system. In doing so, it can help to integrate the data into a more comprehensive mechanistic portrait of the effect, and in terms of risk assessment, may provide some indication of a toxicant's impact on human reproductive physiology. Significant evidence that the estrous cycle (or menstrual cycle in primates) has been disrupted should be considered an adverse effect (OECD, 2008). Included should be evidence of abnormal cycle length or pattern, ovulation failure, or abnormal menstruation (AOP 7).

References:
Ajayi AF and Akhigbe RE, 2020. Staging of the estrous cycle and induction of estrus in experimental rodents: an update. Fertil Res Pract, 6:5. doi: 10.1186/s40738-020-00074-3
Byers SL, Wiles MV, Dunn SL and Taft RA, 2012. Mouse estrous cycle identification tool and images. PLoS One, 7:e35538. doi: 10.1371/journal.pone.0035538
Dixon D, Alison R, Bach U, Colman K, Foley GL, Harleman JH, Haworth R, Herbert R, Heuser A, Long G, Mirsky M, Regan K, Van Esch E, Westwood FR, Vidal J and Yoshida M, 2014. Nonproliferative and proliferative lesions of the rat and mouse female reproductive system. J Toxicol Pathol, 27:1s-107s. doi: 10.1293/tox.27.1S
Finch CE, 2014. The menopause and aging, a comparative perspective. J Steroid Biochem Mol Biol, 142:132-141. doi: 10.1016/j.jsbmb.2013.03.010
Goldman JM, Murr AS and Cooper RL, 2007. The rodent estrous cycle: characterization of vaginal cytology and its utility in toxicological studies. Birth Defects Res B Dev Reprod Toxicol, 80:84-97. doi: 10.1002/bdrb.20106
Horvath JE, Toller GL, Schally AV, Bajo AM and Groot K, 2004. Effect of long-term treatment with low doses of the LHRH antagonist Cetrorelix on pituitary receptors for LHRH and gonadal axis in male and female rats. Proc Natl Acad Sci U S A, 101:4996-5001. doi: 10.1073/pnas.0400605101
OECD, 2007. Test No. 440: Uterotrophic Bioassay in Rodents : A short-term screening test for oestrogenic properties.
OECD, 2009. Environment Directorate, Series on testing and assessment number 106. Guidance document for histologic evaluation of endocrine and reproductive tests in rodents. Part 3. Section 2. ENDOCRINE CONTROL OF THE OESTROUS CYCLE. In: OECD series on testing and assessment. . Paris, OECD Publishing.
OECD, 2018a. Revised Guidance Document 150 on Standardised Test Guidelines for Evaluating Chemicals for Endocrine Disruption.
OECD, 2018b. Test No. 408: Repeated Dose 90-Day Oral Toxicity Study in Rodents.
Organisation for Economic Co-operation and Development. 2001. Test No. 416: Two-Generation Reproduction Toxicity, OECD Guidelines for the Testing of Chemicals, Section 4. https://www.oecd.org/content/dam/oecd/en/publications/reports/2001/01/test-no-416-two-generation-reproduction-toxicity_g1gh2941/9789264070868-en.pdf (retrieved 15 July 2026)
Shirai N, Houle C and Mirsky ML, 2015. Using Histopathologic Evidence to Differentiate Reproductive Senescence from Xenobiotic Effects in Middle-aged Female Sprague-Dawley Rats. Toxicol Pathol, 43:1158-1161. doi: 10.1177/0192623315595137
Singh KB, 2005. Persistent estrus rat models of polycystic ovary disease: an update. Fertil Steril, 84 Suppl 2:1228-1234. doi: 10.1016/j.fertnstert.2005.06.013
US Environmental Protection Agency (EPA). 1998. Health Effects Test Guidelines OPPTS 870.3800 Reproduction and Fertility Effects https://ntp.niehs.nih.gov/sites/default/files/iccvam/suppdocs/feddocs/epa/epa_870_3800.pdf (retrieved 19 Jan 2026)
Westwood FR, 2008. The female rat reproductive cycle: a practical histological guide to staging. Toxicol Pathol, 36:375-384. doi: 10.1177/0192623308315665
NOTE: Italics indicate edits from John Frisch January 2026. A full list of updates can be found in the Change Log on the View History page.